Regulator: MCRS1 (microspherule protein 1)
Species: Homo sapiens
Database: CollecTRI2
Regulator class: candidate transcription cofactor
Content: signed links from curated resources and from text mining of abstracts (ExTRI2); counts in brackets are statements of an increase or a decrease

Activated targets (13):
- SLC10A1 (solute carrier family 10 member 1): ExTRI2; PMID 34958836
- EMX2 (empty spiracles homeobox 2): ExTRI2; PMID 35697116
- HPD (4-hydroxyphenylpyruvate dioxygenase): ExTRI2; PMID 27855634
- CCND1 (cyclin D1): ExTRI2; PMID 28448870, 22994740
- NPHS1 (NPHS1 adhesion molecule, nephrin): ExTRI2 (2 up, 0 down); PMID 23884140, 26207369
- MAMDC4 (MAM domain containing 4): ExTRI2; PMID 27855634
- TBX1 (T-box transcription factor 1): ExTRI2; PMID 35697116
- RB1 (RB transcriptional corepressor 1): ExTRI2; PMID 26467212
- NHEJ1 (non-homologous end joining factor 1): ExTRI2; PMID 27855634
- CDKN1A (cyclin dependent kinase inhibitor 1A): ExTRI2; PMID 22994740, 25981436, 22563078
- CTNNB1 (catenin beta 1): ExTRI2; PMID 28448870
- GLB1 (galactosidase beta 1): ExTRI2; PMID 22563078
- MYC (MYC proto-oncogene, bHLH transcription factor): ExTRI2; PMID 26467212, 28448870

Repressed targets (18):
- ZIC1 (Zic family zinc finger 1): ExTRI2; PMID 32891623
- TMEM252 (transmembrane protein 252): ExTRI2; PMID 27855634
- FN1 (fibronectin 1): ExTRI2; PMID 26207369
- ZIC2 (Zic family zinc finger 2): ExTRI2; PMID 32891623
- CDH1 (cadherin 1): ExTRI2; PMID 25373388
- OCLN (occludin): ExTRI2; PMID 25373388
- MAP3K5 (mitogen-activated protein kinase kinase kinase 5): ExTRI2 (0 up, 2 down); PMID 22609355
- DSG2 (desmoglein 2): ExTRI2; PMID 25373388
- EYA1 (EYA transcriptional coactivator and phosphatase 1): ExTRI2; PMID 32891623
- NR1H4 (nuclear receptor subfamily 1 group H member 4): ExTRI2; PMID 34958836
- NRF1 (nuclear respiratory factor 1): ExTRI2; PMID 19187526
- TJP1 (tight junction protein 1): ExTRI2; PMID 25373388
- TNF (tumor necrosis factor): ExTRI2; PMID 26207369
- PKMYT1 (protein kinase, membrane associated tyrosine/threonine 1): ExTRI2; PMID 30953699
- VEGFA (vascular endothelial growth factor A): ExTRI2; PMID 26207369
- TERT (telomerase reverse transcriptase): ExTRI2; PMID 24361335
- KDM4B (lysine demethylase 4B): ExTRI2; PMID 27855634
- EGFR (epidermal growth factor receptor): ExTRI2; PMID 26207369

Targets with no sign in the literature, given a positive sign by the database's default rules (6):
- CDK4 (cyclin dependent kinase 4): ExTRI2; PMID 22994740
- TP53 (tumor protein p53): ExTRI2; PMID 26467212
- RINT1 (RAD50 interactor 1): ExTRI2; PMID 27530925
- MX1 (MX dynamin like GTPase 1): ExTRI2; PMID 2542574
- PCNA (proliferating cell nuclear antigen): ExTRI2; PMID 26467212
- E2F2 (E2F transcription factor 2): ExTRI2; PMID 26467212
